Pathway figure: Structure and biosynthetic pathway of GD3 ganglioside
Paper: Pioneering microbial synthesis of gangliosides in the filamentous fungus Ashbya gossypii. Javier F. Montero-Bullón, et al. Biotechnol Biofuels Bioprod. 2025;18(NA). PMC12395927, F1

Caption: Structure and biosynthetic pathway of GD3 ganglioside. A Molecular structure of GD3 (d18:1/18:0), a disialo-ganglioside. The molecule consists of three main components: a ceramide backbone (brown, right), composed of a sphingosine base linked to a fatty acid; an oligosaccharide chain (green), including glucose, galactose, and N-acetylglucosamine residues; and two terminal sialic acid residues (pink, left), typically N-acetylneuraminic acid. B Simplified schematic of the biosynthetic pathway from glucosylceramide (GlcCer) to lactosylceramide (LacCer) and on to gangliosides GM3 and GD3. Enzymatic steps are labeled, with precursor pathways color-coded: galactose metabolism (grey), LacCer synthesis (green), sialic acid biosynthesis (blue), and ganglioside synthesis (orange). CMP-sialic acid is incorporated into GM3 and GD3 via sialyltransferases (ST3Gal5 and ST8Sia1). Metabolites are symbolized by shapes: circles for sugars (blue: glucose, yellow: galactose) and diamonds for sialic acid. A. gossypii lacks all enzymatic activities depicted in this scheme
